ZNF607
Organism: Homo sapiens
Identifier: Q96SK3
Protein name: Zinc finger protein 607

Regulation collected from pathway and interaction resources:
- Binding partners, no direction known: MDFI [HPRD, IntAct, SPIKE; PMID 16189514, 25416956, 16713569]

Intercellular roles and location: intracellular